anaphase-promoting complex subunit 4
KEGG ortholog K03351
Symbol: APC4, ANAPC4

Pathways
* Cell cycle (map04110)
* Cell cycle - yeast (map04111)
* Meiosis - yeast (map04113)
* Oocyte meiosis (map04114)
* Ubiquitin mediated proteolysis (map04120)
* Progesterone-mediated oocyte maturation (map04914)
* Human T-cell leukemia virus 1 infection (map05166)

Functional classification
* KEGG Orthology (KO) > Brite Hierarchies > Protein families: genetic information processing > Ubiquitin system
* KEGG Orthology (KO) > Brite Hierarchies > Protein families: genetic information processing > Chromosome and associated proteins
* Ubiquitin system > Ubiquitin ligases (E3) > Multi subunit type E3 > APC/C > Other subunits
* Chromosome and associated proteins > Eukaryotic type > Sister chromatid separation proteins > APC/C complex

Genes in model organisms
* Homo sapiens (human): ANAPC4
* Mus musculus (house mouse): Anapc4
* Drosophila melanogaster (fruit fly): APC4
* Saccharomyces cerevisiae (budding yeast): APC4
* Arabidopsis thaliana (thale cress): APC4
* Rattus norvegicus (rat): Anapc4
* Danio rerio (zebrafish): anapc4
* Schizosaccharomyces pombe (fission yeast): cut20
* Oryza sativa japonica (Japanese rice): 4330947

References
* Yu H et al. Identification of a cullin homology region in a subunit of the anaphase-promoting complex. Science 279:1219-22 (1998) PMID:9469815
